EC 3.2.1.23: beta-galactosidase

Reaction catalysed:
- Hydrolysis of terminal non-reducing beta-D-galactose residues in beta-D-galactosides
Other names: exo-(1->4)-beta-D-galactanase; lactase
Comments:
- Some enzymes in this group hydrolyze alpha-L-arabinosides; some animal enzymes also hydrolyze beta-D-fucosides and beta-D-glucosides (cf. EC 3.2.1.108).
Class: Hydrolases (EC 3.-.-.-) > Glycosylases (EC 3.2.-.-) > Glycosidases, i.e. enzymes hydrolyzing O- and S-glycosyl compounds (EC 3.2.1.-)
Cofactors recorded on its proteins: Mg(2+) (53), Na(+) (51), Mn(2+) (3), Fe cation (1), K(+) (1)
Pathways recorded on its proteins:
- Glucan metabolism; xyloglucan degradation (1)
- Glycan metabolism; beta-D-glucan degradation (1)
- Glycan metabolism; cellulose degradation (1)

Swiss-Prot proteins (207 in 136 organisms):
- Actinobacillus pleuropneumoniae (Haemophilus pleuropneumoniae): lacZ (P70753)
- Aeromonas hydrophila subsp. hydrophila (strain ATCC 7966 / DSM 30187 / BCRC 13018 / CCUG 14551 / JCM 1027 / KCTC 2358 / NCIMB 9240 / NCTC 8049): lacZ (A0KQH4)
- Agrobacterium radiobacter: lacZ (P30812)
- Alicyclobacillus acidocaldarius subsp. acidocaldarius (strain ATCC 27009 / DSM 446 / BCRC 14685 / JCM 5260 / KCTC 1825 / NBRC 15652 / NCIMB 11725 / NRRL B-14509 / 104-IA) (Bacillus acidocaldarius): bglY (C8WV58)
- Alteromonas mediterranea (strain DSM 17117 / CIP 110805 / LMG 28347 / Deep ecotype): lacZ (B4S2K9)
- Arabidopsis thaliana (Mouse-ear cress): BGAL10 (Q9FN08), BGAL11 (Q9SCV1), BGAL12 (Q9SCV0), BGAL13 (Q9SCU9), BGAL14 (Q9SCU8), BGAL15 (Q9C6W4), BGAL16 (Q8GX69), BGAL17 (Q93Z24), BGAL1 (Q9SCW1), BGAL2 (Q9LFA6), BGAL3 (Q9SCV9), BGAL4 (Q9SCV8), BGAL5 (Q9MAJ7), BGAL6 (Q9FFN4), BGAL7 (Q9SCV5), BGAL8 (Q9SCV4), BGAL9 (Q9SCV3)
- Arthrobacter sp: Q44233, C7ASJ5
- Arthrobacter sp. (strain B7): lacZ (Q59140)
- Asparagus officinalis (Garden asparagus): P45582
- Aspergillus clavatus (strain ATCC 1007 / CBS 513.65 / DSM 816 / NCTC 3887 / NRRL 1 / QM 1276 / 107): lacC (A1CE56)
- Aspergillus fischeri (strain ATCC 1020 / DSM 3700 / CBS 544.65 / FGSC A1164 / JCM 1740 / NRRL 181 / WB 181) (Neosartorya fischeri): lacA (A1D1Z9), lacB (A1D199), lacC (A1DM65), lacE (A1DJ58)
- Aspergillus flavus (strain ATCC 200026 / FGSC A1120 / IAM 13836 / NRRL 3357 / JCM 12722 / SRRC 167): lacA (B8N6V7), lacB (B8NKI4), lacC (B8N2I5)
- Aspergillus fumigatus (strain ATCC MYA-4609 / CBS 101355 / FGSC A1100 / Af293) (Neosartorya fumigata): lacA (Q4WS33), lacB (Q4WRD3), lacC (Q4WNE4), lacE (Q4WG05)
- Aspergillus fumigatus (strain CBS 144.89 / FGSC A1163 / CEA10) (Neosartorya fumigata): lacA (B0XMP7), lacB (B0XNY2), lacC (B0Y752), lacE (B0XXE7)
- Aspergillus nidulans (strain FGSC A4 / ATCC 38163 / CBS 112.46 / NRRL 194 / M139) (Emericella nidulans): lacA (Q5BFC4), lacB (Q5BEQ0)
- Aspergillus niger: lacA (P29853)
- Aspergillus niger (strain ATCC MYA-4892 / CBS 513.88 / FGSC A1513): lacA (A2QAN3), lacB (A2QA64), lacC (A2QL84)
- Aspergillus oryzae (strain ATCC 42149 / RIB 40) (Yellow koji mold): lacA (Q2UCU3), lacB (Q2U6P1), lacC (Q2UMD5)
- Aspergillus phoenicis (Aspergillus saitoi): lacA (Q4ZHV7)
- Aspergillus terreus (strain NIH 2624 / FGSC A1156): lacB (Q0CMF3)
- Bacillus licheniformis (strain ATCC 14580 / DSM 13 / JCM 2505 / CCUG 7422 / NBRC 12200 / NCIMB 9375 / NCTC 10341 / NRRL NRS-1264 / Gibson 46): yesZ (Q65KX8), lacA (Q65CX4)
- Bacillus subtilis (strain 168): yesZ (O31529), ganA (O07012)
- Bacteroides ovatus (strain ATCC 8483 / DSM 1896 / JCM 5824 / BCRC 10623 / CCUG 4943 / NCTC 11153): BACOVA_02645 (A7LXS9)
- Bifidobacterium adolescentis (strain ATCC 15703 / DSM 20083 / NCTC 11814 / E194a): bgaC (A1A3T0), bgaB (A1A399)
- Bifidobacterium bifidum (strain DSM 20082 / JCM 1254 / BCRC 11844 / KCTC 3440 / E319f (Variant a)): bbgII (D4QFE7)
- Bifidobacterium longum subsp. infantis: beta-galIII (Q93GI5)
- Bos taurus (Bovine): GLB1 (Q58D55)
- Botrytis cinerea (strain B05.10) (Noble rot fungus) (Botryotinia fuckeliana): lacB (A6RPN7)
- Brassica oleracea (Wild cabbage): P49676
- Caldicellulosiruptor owensensis (strain ATCC 700167 / DSM 13100 / OL): Calow_0296 (E4Q361)
- Canis lupus familiaris (Dog) (Canis familiaris): GLB1 (Q9TRY9)
- Carnobacterium maltaromaticum (Carnobacterium piscicola): bgaB (Q9RFN0)
- Citrobacter koseri (strain ATCC BAA-895 / CDC 4225-83 / SGSC4696): lacZ (A8AKB8)
- Clostridium acetobutylicum: cbgA (P24131)
- Clostridium cellulovorans (strain ATCC 35296 / DSM 3052 / OCM 3 / 743B): bgaA (D9SM34)
- Clostridium perfringens (strain ATCC 13124 / DSM 756 / JCM 1290 / NCIMB 6125 / NCTC 8237 / Type A): pbg (Q0TUR6)
- Cronobacter sakazakii (strain ATCC BAA-894) (Enterobacter sakazakii): lacZ (A7MN76)
- Dianthus caryophyllus (Carnation) (Clove pink): CARSR12 (Q00662)
- Dictyostelium discoideum (Social amoeba): glb1 (Q54GE1), glb2 (Q54MV6)
- Enterobacter agglomerans (Erwinia herbicola) (Pantoea agglomerans): lacZ (A3FEW8)
- Enterobacter cloacae: lacZ (Q47077), lacZ (Q2XQU3)
- Enterobacter sp. (strain 638): lacZ (A4W7D2)
- Erwinia tasmaniensis (strain DSM 17950 / CFBP 7177 / CIP 109463 / NCPPB 4357 / Et1/99): lacZ (B2VHN8)
- Escherichia coli: lacZ (Q8VNN2)
- Escherichia coli (strain ATCC 8739 / DSM 1576 / NBRC 3972 / NCIMB 8545 / WDCM 00012 / Crooks): lacZ (B1J0T5)
- Escherichia coli (strain K12): ebgA (P06864), lacZ (P00722)
- Escherichia coli (strain SMS-3-5 / SECEC): lacZ (B1LIM9)
- Escherichia coli (strain UTI89 / UPEC): lacZ (Q1RFJ2)
- Escherichia coli O127:H6 (strain E2348/69 / EPEC): lacZ (B7UJI9)
- Escherichia coli O139:H28 (strain E24377A / ETEC): lacZ (A7ZI91)
- Escherichia coli O157:H7: lacZ (Q8X685)
- Escherichia coli O157:H7 (strain EC4115 / EHEC): lacZ (B5Z2P7)
- Escherichia coli O17:K52:H18 (strain UMN026 / ExPEC): lacZ (B7N8Q1)
- Escherichia coli O1:K1 / APEC: lacZ (A1A831)
- Escherichia coli O6:H1 (strain CFT073 / ATCC 700928 / UPEC): lacZ (Q8FKG6)
- Escherichia coli O6:K15:H31 (strain 536 / UPEC): lacZ (Q0TKT1)
- Escherichia coli O9:H4 (strain HS): lacZ (A7ZWZ1)
- Felis catus (Cat) (Felis silvestris catus): GLB1 (O19015)
- Geobacillus kaustophilus: bgaB (P19668)
- Geobacillus sp. (strain Y412MC61): bgaB (C9S0R2)
- Halalkalibacterium halodurans (strain ATCC BAA-125 / DSM 18197 / FERM 7344 / JCM 9153 / C-125) (Bacillus halodurans): lacZ (Q9K9C6)
- Haloferax lucentense (strain DSM 14919 / JCM 9276 / NCIMB 13854 / Aa 2.2) (Haloferax alicantei): bgaH (P94804)
- Halorubrum lacusprofundi (strain ATCC 49239 / DSM 5036 / JCM 8891 / ACAM 34): Hlac_2868 (B9LW38)
- Heyndrickxia coagulans (Weizmannia coagulans): lacZ (D5JGG0)
- Homo sapiens (Human): GLB1 (P16278), GLB1L (Q6UWU2), GLB1L2 (Q8IW92), GLB1L3 (Q8NCI6)
- Hordeum vulgare (Barley): P83252
- Klebsiella pneumoniae: lacZ (P06219), lacZ (A7KGA5)
- Klebsiella pneumoniae subsp. pneumoniae (strain ATCC 700721 / MGH 78578): lacZ1 (A6T8X0), lacZ2 (A6TI29)
- Klebsiella variicola (strain 342) (Klebsiella pneumoniae): lacZ (B5XQY2)
- Kluyveromyces lactis (strain ATCC 8585 / CBS 2359 / DSM 70799 / NBRC 1267 / NRRL Y-1140 / WM37) (Yeast) (Candida sphaerica): LAC4 (P00723)
- Lactobacillus acidophilus: lacA (C6H178)
- Lactobacillus acidophilus (strain ATCC 700396 / NCK56 / N2 / NCFM): lacZ (Q5FJ41), lacL (O07684), lacM (O07685)
- Lactobacillus delbrueckii subsp. bulgaricus: lacZ (P0C1Y0)
- Lactobacillus delbrueckii subsp. bulgaricus (strain ATCC 11842 / DSM 20081 / BCRC 10696 / JCM 1002 / NBRC 13953 / NCIMB 11778 / NCTC 12712 / WDCM 00102 / Lb 14): lacZ (Q1G9Z4)
- Lactobacillus helveticus (Lactobacillus suntoryeus): lacL (Q7WTB4), lacM (Q7WTB3)
- Lactococcus lactis subsp. lactis (strain IL1403) (Streptococcus lactis): lacZ (Q48727)
- Latilactobacillus sakei (Lactobacillus sakei): lacL (Q48846), lacM (Q48847)
- Leuconostoc lactis: lacL (Q02603), lacM (Q02604)
- Leuconostoc mesenteroides subsp. mesenteroides (strain ATCC 8293 / DSM 20343 / BCRC 11652 / CCM 1803 / JCM 6124 / NCDO 523 / NBRC 100496 / NCIMB 8023 / NCTC 12954 / NRRL B-1118 / 37Y): lacZ (Q03WL0)
- Macaca fascicularis (Crab-eating macaque) (Cynomolgus monkey): GLB1 (Q60HF6), GLB1L (Q95LV1)
- Malus domestica (Apple) (Pyrus malus): P48981
- Mus musculus (Mouse): Glb1 (P23780), Glb1l (Q8VC60), Glb1l2 (Q3UPY5), Glb1l3 (A2RSQ1)
- Mycobacterium tuberculosis (strain ATCC 25618 / H37Rv): Rv1717 (O86372)
- Oenococcus oeni (strain ATCC BAA-331 / PSU-1): lacZ (Q04F24)
- Oryza sativa subsp. indica (Rice): OsI_006270 (A2X2H7)
- Oryza sativa subsp. japonica (Rice): Os06g0628500 (Q67VU7), Os08g0549200 (Q6ZJJ0), Os09g0539200 (Q0IZZ8), Os10g0330600 (Q7G3T8), Os10g0340600 (Q7XFK2), Os12g0429200 (Q0INM3), Os01g0533400 (Q8RUV9), Os01g0580200 (Q8W0A1), Os01g0875500 (Q5N8X6), Os02g0219200 (Q6Z6K4), Os03g0165400 (Q10RB4), Os03g0255100 (Q10NX8), Os05g0428100 (Q75HQ3), Os05g0539400 (Q0DGD7), Os06g0573600 (Q5Z7L0)
- Pectobacterium atrosepticum (strain SCRI 1043 / ATCC BAA-672) (Erwinia carotovora subsp. atroseptica): lacZ (Q6D736)
- Penicillium expansum (Blue mold rot fungus): lacA (B8QGZ3)
- Penicillium rubens (strain ATCC 28089 / DSM 1075 / NRRL 1951 / Wisconsin 54-1255) (Penicillium chrysogenum): lacB (B6GW04), lacC (B6H5X9)
- Penicillium sp: lacA (Q700S9)
- Phoenix dactylifera (Date palm): P85412
- Photobacterium profundum (strain SS9): lacZ (Q6LL68)
- Pinus pinaster (Maritime pine): P81669
- Planococcus sp. (strain 'SOS Orange'): bgaA (Q9KI47)
- Planococcus sp. (strain L4): bgaP (Q09HN2)
- Pongo abelii (Sumatran orangutan) (Pongo pygmaeus abelii): GLB1 (Q5R7P4)
- Priestia megaterium (strain DSM 319 / IMG 1521) (Bacillus megaterium): bgaM (O52847)
- Pseudoalteromonas haloplanktis (Alteromonas haloplanktis): lacZ (P81650)
- Psychromonas ingrahamii (strain DSM 17664 / CCUG 51855 / 37): lacZ (A1SWB8)
- Pyrenophora tritici-repentis (strain Pt-1C-BFP) (Wheat tan spot fungus) (Drechslera tritici-repentis): lacB (B2W791)
- Pyrococcus woesei: O52629
- Rattus norvegicus (Rat): Glb1l3 (Q5XIL5)
- Rhizobium meliloti (Ensifer meliloti) (Sinorhizobium meliloti): lacZ (Q59750)
- Saccharolobus shibatae (strain ATCC 51178 / DSM 5389 / JCM 8931 / NBRC 15437 / B12) (Sulfolobus shibatae): bglY (P50388)
- Saccharolobus solfataricus (strain ATCC 35092 / DSM 1617 / JCM 11322 / P2) (Sulfolobus solfataricus): lacS (P22498)
- Salmonella arizonae (strain ATCC BAA-731 / CDC346-86 / RSK2980): lacZ (A9MQ82)
- Sclerotinia sclerotiorum (strain ATCC 18683 / 1980 / Ss-1) (White mold) (Whetzelinia sclerotiorum): lacB (A7EBU5), lacC (A7EZS5)
- Serratia proteamaculans (strain 568): lacZ (A8GGN3)
- Shigella dysenteriae serotype 1 (strain Sd197): lacZ (Q32JB6)
- Shigella sonnei (strain Ss046): lacZ (Q3Z583)
- Solanum lycopersicum (Tomato) (Lycopersicon esculentum): P48980
- Staphylococcus xylosus: lacZ (O33815)
- Streptococcus thermophilus: lacZ (P23989)
- Sulfolobus acidocaldarius (strain ATCC 33909 / DSM 639 / JCM 8929 / NBRC 15157 / NCIMB 11770): bgaS (P14288)
- Talaromyces marneffei (strain ATCC 18224 / CBS 334.59 / QM 7333) (Penicillium marneffei): lacB (B6QLF0), lacC (B6QHA9)
- Thermoanaerobacter pseudethanolicus (strain ATCC 33223 / 39E) (Clostridium thermohydrosulfuricum): lacZ (P77989)
- Thermoanaerobacterium thermosulfurigenes (Clostridium thermosulfurogenes): lacZ (P26257)
- Thermotoga maritima (strain ATCC 43589 / DSM 3109 / JCM 10099 / NBRC 100826 / MSB8): lacZ (Q56307)
- Thermus brockianus: bgaT (Q9X6C6)
- Thermus sp: bgaA (Q8GEA9), bgaA (O54315)
- Thermus thermophilus: O69315
- Ustilaginoidea virens (Rice false smut fungus) (Villosiclava virens): GHF1 (A0A063C5N8)
- Vibrio cholerae serotype O1 (strain ATCC 39541 / Classical Ogawa 395 / O395): lacZ (A5F5U6)
- Vibrio vulnificus (strain CMCP6): lacZ (Q8D4H3)
- Vibrio vulnificus (strain YJ016): lacZ (Q7MG04)
- Xanthomonas phaseoli pv. manihotis (Xanthomonas manihotis): bga (P48982)
- Yersinia enterocolitica serotype O:8 / biotype 1B (strain NCTC 13174 / 8081): lacZ (A1JTC4)
- Yersinia pestis: lacZ (Q7CIZ3)
- Yersinia pestis (strain Pestoides F): lacZ (A4TLL5)
- Yersinia pestis bv. Antiqua (strain Angola): lacZ (A9R0J8)
- Yersinia pestis bv. Antiqua (strain Antiqua): lacZ (Q1C6T8)
- Yersinia pestis bv. Antiqua (strain Nepal516): lacZ (Q1CI76)
- Yersinia pseudotuberculosis serotype I (strain IP32953): lacZ (Q669R9)
- Yersinia pseudotuberculosis serotype IB (strain PB1/+): lacZ (B2K6E6)
- Yersinia pseudotuberculosis serotype O:1b (strain IP 31758): lacZ (A7FH78)
- Yersinia pseudotuberculosis serotype O:3 (strain YPIII): lacZ (B1JI86)
